# AMP Degradation (Hypoxanthine Route) (SMP0012052, PW012914)

Organism: Arabidopsis thaliana
Category: Metabolite Pathway / Metabolic

## Summary
Purine nucleotides are eventually degraded to ammonia and carbon dioxide. This pathway follows the degradation of AMP to a urate intermediate in the cytosol via xanthine conversion from hypoxanthine. First, AMP deaminase catalyzes the conversion of AMP is into IMP. Second, the predicted enzyme 5′-nucleotidase (coloured orange in the image) is theorized to convert IMP into inosine. Third, ribonucleoside hydrolase converts inosine into hypoxanthine. Fourth, xanthine dehydrogenase is an enzyme that requires [2Fe-2S] cluster, FAD, and Moco as cofactors for catalyzing two subsequent reaction in the AMP degradation pathway: the conversion of hypoxanthine into xanthine and the conversion of xanthine into urate.

## Reactions and transport
1. Adenosine monophosphate + Hydrogen Ion + Water => Inosinic acid + Ammonium; catalyst: AMP deaminase (FAC1); EC 3.5.4.6/3.5.4.17; in Cytosol
2. Inosinic acid + Water => Phosphate + Inosine; catalyst: 5′-nucleotidase (?); EC 3.1.3.5/3.1.3.99; in Cytosol
3. Inosine + Water => Hypoxanthine + D-ribofuranose; catalyst: ribonucleoside hydrolase (URH1); EC 3.2.2.2; in Cytosol
4. NAD + Hypoxanthine + Water => Hydrogen Ion + Xanthine + NADH; catalyst: xanthine dehydrogenase (XDH1); EC 1.17.1.4; in Cytosol
5. NAD + Xanthine + Water <=> Uric acid + Hydrogen Ion + NADH; catalyst: xanthine dehydrogenase (XDH1); in Cytosol

## Proteins
5′-nucleotidase (?, Z0Z000); AMP deaminase (FAC1, O80452); ribonucleoside hydrolase (URH1, Q9SJM7); xanthine dehydrogenase (XDH1, Q8GUQ8)

## Metabolites
Adenosine monophosphate; Ammonium; D-ribofuranose; Hydrogen Ion; Hypoxanthine; Inosine; Inosinic acid; NAD; NADH; Phosphate; Uric acid; Water; Xanthine

## References
PMID 19293370, PMID 15918887, PMID 16511144, PMID 10617197, PMID 27862469, PMID 14593172, PMID 14726515, PMID 15941399, PMID 17872919